Complex: General transcription factor TFIIIB complex
Organism: Saccharomyces cerevisiae S288C
Complex Portal accession: CPX-1143

Transcription factor complex required for Pol III transcription complex (CPX-2660) assembly which transcribes short noncoding RNA genes. Cooperates with TFIIIC (CPX-1656) to recruit Pol III to different types of gene promoters and form the preinitiation complex (PIC). In the case of PIC formation at transfer DNA (tDNA) genes, TFIIIC recognizes the gene-internal box A and B elements, while TFIIIB localizes further upstream. TFIIIA (P39933) is required only for the transcription of 5S rRNA, where it recognizes the gene-internal control element, box C, to further recruit TFIIIC and TFIIIB. Once assembled upstream of the start site, TFIIIB generates a significant DNA distortion of the class III gene promoter through the SPT15 and BDP1 subunits.

Gene Ontology: transcription by RNA polymerase III (GO:0006383); transcription factor TFIIIB complex (GO:0000126); RNA polymerase III general initiation factor activity (GO:0000995); sequence-specific DNA binding (GO:0043565); sequence-specific DNA binding, bending (GO:0044374); RNA polymerase III transcriptional preinitiation complex assembly (GO:0070898)

Components:
SPT15 (TATA-box-binding protein, UniProt P13393), 1 copy
BRF1 (Transcription factor IIIB 70 kDa subunit, UniProt P29056), 1 copy
BDP1 (Transcription factor TFIIIB component B'', UniProt P46678)

PDB structures: 1ngm
Evidence: biological system reconstruction evidence based on inference from background scientific knowledge used in manual assertion (ECO:0005547)
References: PMID 23063749